EC 2.3.1.85: fatty-acid synthase (BRENDA) (part 3 of 5)
Reaction: acetyl-CoA + n malonyl-CoA + 2n NADPH + 2n H+ = a long-chain fatty acid + (n+1) CoA + n CO2 + 2n NADP+

KM:
- Km-values for various partial activities of fatty acid synthetase; Columba sp. [Muesing 1975]
- 0.00062 mM for methylmalonyl-CoA (didomain construct, pH not specified in the publication, 25°C); Mus musculus [Rittner 2018]
- 0.00073 mM for octanoyl-CoA (didomain construct, pH not specified in the publication, 25°C); Mus musculus [Rittner 2018]
- 0.00086 mM for acetoacetyl-CoA (didomain construct, pH not specified in the publication, 25°C); Mus musculus [Rittner 2018]
- 0.00096 mM for phenylacetyl-CoA (didomain construct, pH not specified in the publication, 25°C); Mus musculus [Rittner 2018]
- 0.00128 mM for malonyl-CoA (didomain construct, pH not specified in the publication, 25°C); Mus musculus [Rittner 2018]
- 0.0013 mM for malonyl-CoA (R606K mutant); Rattus norvegicus [Rangan 1997]
- 0.00136 mM for crotonyl-CoA (didomain construct, pH not specified in the publication, 25°C); Mus musculus [Rittner 2018]
- 0.00163 mM for acetyl-CoA (didomain construct, pH not specified in the publication, 25°C); Mus musculus [Rittner 2018]
- 0.00164 mM for butanoyl-CoA (didomain construct, pH not specified in the publication, 25°C); Mus musculus [Rittner 2018]
- 0.00172 mM for 3-hydroxybutanoyl-CoA (didomain construct, pH not specified in the publication, 25°C); Mus musculus [Rittner 2018]
- 0.0018 mM for acetyl-CoA (R606A mutant); Rattus norvegicus [Rangan 1997]
- 0.0019 mM for malonyl-CoA (wild-type enzyme); Rattus norvegicus [Rangan 1997]
- 0.00206 mM for 3-methylbutanoyl-CoA (didomain construct, pH not specified in the publication, 25°C); Mus musculus [Rittner 2018]
- 0.0021 mM for succinyl-CoA (didomain construct, pH not specified in the publication, 25°C); Mus musculus [Rittner 2018]
- 0.0029 mM for acetyl-CoA (R606K mutant); Rattus norvegicus [Rangan 1997]
- 0.003 mM for acetyl-CoA (didomain construct bearing mutation R606A, pH not specified in the publication, 25°C); Mus musculus [Rittner 2018]
- 0.0039 mM for acetyl-CoA (wild-type enzyme); Rattus norvegicus [Rangan 1997]
- 0.0041 mM for NADPH; Gallus gallus [Wong 1983]
- 0.0043 mM for acetyl-CoA; Gallus gallus [Shi 1998]
- 0.0048 mM for palmitoyl-CoA (didomain construct, pH not specified in the publication, 25°C); Mus musculus [Rittner 2018]
- 0.005 mM for malonyl-CoA; Gallus gallus [Shi 1998]
- 0.0065 mM for NADPH (wild-type, enoylreductase activity); Rattus norvegicus [Witkowski 2004]
- 0.00796 mM for NADPH; Gallus gallus [Shi 1998]
- 0.008 mM for acetyl-CoA; Homo sapiens [Jayakumar 1995]
- 0.0162 mM for malonyl-CoA (R606A mutant); Rattus norvegicus [Rangan 1997]
- 0.018 mM for malonyl-CoA (didomain construct bearing mutation R606A, pH not specified in the publication, 25°C); Mus musculus [Rittner 2018]
- 0.02 mM for malonyl-CoA; Homo sapiens [Jayakumar 1995]
- 0.02 mM for NADPH (wild-type, beta-ketoreductase activity); Rattus norvegicus [Witkowski 2004]
- 0.025 mM for NADPH; Homo sapiens [Jayakumar 1995]
- 0.096 mM for malonyl-CoA; Rattus norvegicus [Simpson 1994]
- 0.1 mM for malonyl-CoA (alcohol-fed animals); Rattus norvegicus [Simpson 1994]
- 0.121 mM for NADH (wild-type, enoylreductase activity); Rattus norvegicus [Witkowski 2004]
- 0.5 mM for NADPH (wild-type, beta-ketoreductase activity); Rattus norvegicus [Witkowski 2004]
- 0.9 mM for NADPH (mutant G1888A, beta-ketoreductase activity); Rattus norvegicus [Witkowski 2004]
- 2.7 mM for NADPH (mutant G1886F, beta-ketoreductase activity); Rattus norvegicus [Witkowski 2004]

kcat:
- 0.0002 s-1 for malonyl-CoA (R606K mutant); Rattus norvegicus [Rangan 1997]
- 0.00167 s-1 for malonyl-CoA (R606A mutant); Rattus norvegicus [Rangan 1997]
- 0.02 s-1 for malonyl-CoA (wild-type enzyme); Rattus norvegicus [Rangan 1997]
- 0.0317 s-1 for acetyl-CoA (wild-type enzyme); Rattus norvegicus [Rangan 1997]
- 0.0567 s-1 for acetyl-CoA (R606K mutant); Rattus norvegicus [Rangan 1997]
- 0.12 s-1 for NADH (wild-type, enoylreductase activity); Rattus norvegicus [Witkowski 2004]
- 0.237 s-1 for acetyl-CoA (R606A mutant); Rattus norvegicus [Rangan 1997]
- 1.1 s-1 for NADH (wild-type, beta-ketoreductase activity); Rattus norvegicus [Witkowski 2004]
- 1.1 s-1 for NADPH (mutant G1886F, beta-ketoreductase activity); Rattus norvegicus [Witkowski 2004]
- 10.8 s-1 for butanoyl-CoA (didomain construct, pH not specified in the publication, 25°C); Mus musculus [Rittner 2018]
- 13 s-1 for acetyl-CoA (didomain construct bearing mutation R606A, pH not specified in the publication, 25°C); Mus musculus [Rittner 2018]
- 13.4 s-1 for succinyl-CoA (didomain construct, pH not specified in the publication, 25°C); Mus musculus [Rittner 2018]
- 13.7 s-1 for acetyl-CoA (didomain construct, pH not specified in the publication, 25°C); Mus musculus [Rittner 2018]
- 15.6 s-1 for malonyl-CoA (didomain construct, pH not specified in the publication, 25°C); Mus musculus [Rittner 2018]
- 2.5 s-1 for palmitoyl-CoA (didomain construct, pH not specified in the publication, 25°C); Mus musculus [Rittner 2018]
- 4 s-1 for methylmalonyl-CoA (didomain construct, pH not specified in the publication, 25°C); Mus musculus [Rittner 2018]
- 4.1 s-1 for octanoyl-CoA (didomain construct, pH not specified in the publication, 25°C); Mus musculus [Rittner 2018]
- 5 s-1 for malonyl-CoA (didomain construct bearing mutation R606A, pH not specified in the publication, 25°C); Mus musculus [Rittner 2018]
- 6 s-1 for crotonyl-CoA (didomain construct, pH not specified in the publication, 25°C); Mus musculus [Rittner 2018]
- 6 s-1 for phenylacetyl-CoA (didomain construct, pH not specified in the publication, 25°C); Mus musculus [Rittner 2018]
- 6.1 s-1 for 3-hydroxybutanoyl-CoA (didomain construct, pH not specified in the publication, 25°C); Mus musculus [Rittner 2018]
- 7.2 s-1 for 3-methylbutanoyl-CoA (didomain construct, pH not specified in the publication, 25°C); Mus musculus [Rittner 2018]
- 7.3 s-1 for acetoacetyl-CoA (didomain construct, pH not specified in the publication, 25°C); Mus musculus [Rittner 2018]
- 7.3 s-1 for NADPH (mutant G1888A, beta-ketoreductase activity); Rattus norvegicus [Witkowski 2004]
- 73 s-1 for NADPH (wild-type, beta-ketoreductase activity); Rattus norvegicus [Witkowski 2004]
- 9.8 s-1 for NADPH (wild-type, enoylreductase activity); Rattus norvegicus [Witkowski 2004]

kcat/KM:
- 12200 mM-1 s-1 for malonyl-CoA (didomain construct, pH not specified in the publication, 25°C); Mus musculus [Rittner 2018]
- 300 mM-1 s-1 for malonyl-CoA (didomain construct bearing mutation R606A, pH not specified in the publication, 25°C); Mus musculus [Rittner 2018]
- 4000 mM-1 s-1 for acetyl-CoA (didomain construct bearing mutation R606A, pH not specified in the publication, 25°C); Mus musculus [Rittner 2018]
- 4400 mM-1 s-1 for crotonyl-CoA (didomain construct, pH not specified in the publication, 25°C); Mus musculus [Rittner 2018]
- 500 mM-1 s-1 for palmitoyl-CoA (didomain construct, pH not specified in the publication, 25°C); Mus musculus [Rittner 2018]
- 5600 mM-1 s-1 for octanoyl-CoA (didomain construct, pH not specified in the publication, 25°C); Mus musculus [Rittner 2018]
- 6200 mM-1 s-1 for phenylacetyl-CoA (didomain construct, pH not specified in the publication, 25°C); Mus musculus [Rittner 2018]
- 6400 mM-1 s-1 for succinyl-CoA (didomain construct, pH not specified in the publication, 25°C); Mus musculus [Rittner 2018]
- 6500 mM-1 s-1 for methylmalonyl-CoA (didomain construct, pH not specified in the publication, 25°C); Mus musculus [Rittner 2018]
- 6600 mM-1 s-1 for butanoyl-CoA (didomain construct, pH not specified in the publication, 25°C); Mus musculus [Rittner 2018]
- 8400 mM-1 s-1 for acetyl-CoA (didomain construct, pH not specified in the publication, 25°C); Mus musculus [Rittner 2018]
- 8500 mM-1 s-1 for acetoacetyl-CoA (didomain construct, pH not specified in the publication, 25°C); Mus musculus [Rittner 2018]

Specific activity:
- increase after exposure of animals to cold temperatures for 48 h; Mus musculus [Yu 2002]
- specific activities after diet with sesamin; Rattus norvegicus [Ide 2001]
- specific activities of subdomains; Rattus norvegicus, Homo sapiens [Rangan 1998, Jayakumar 1995]
- specific activity in liver and fat cells; Rattus norvegicus [Stoops 1979]
- specific activity of recombinant domain I and its subdomains; Gallus gallus [Chirala 1997]
- specific malonyl consumption rate is 282 nmol per min per mg protein, pH 7.0, 25°C; Mus musculus [Rittner 2019]
- 0.015 µmol/min/mg (for malonyl-CoA, R606A mutant); Rattus norvegicus [Rangan 1997]
- 0.078-0.1 µmol/min/mg (palmitate); Columba sp. [Muesing 1975]
- 0.14-0.16 µmol/min/mg; Columba sp. [Katiyar 1982]
- 0.154 µmol/min/mg (for malonyl-CoA, R606K mutant); Rattus norvegicus [Rangan 1997]
- 0.31 µmol/min/mg (FAS-A); Corynebacterium ammoniagenes [Stuible 1997]
- 0.37 µmol/min/mg (FAS-B); Corynebacterium ammoniagenes [Stuible 1997]
- 0.6 µmol/min/mg (NADPH); Homo sapiens [Jayakumar 1995]
- 1.12-1.4 µmol/min/mg (NADPH, 30°C); Columba sp. [Muesing 1975]
- 1.13-2.77 µmol/min/mg (various tagged wild-type enzyme); Rattus norvegicus [Joshi 1998]
- 1.2 µmol/min/mg (NADPH); Gallus gallus [Stoops 1981, Wong 1983]
- 1.2-1.6 µmol/min/mg (NADPH); Gallus gallus [Tsukamoto 1983]
- 1.3 µmol/min/mg (NADPH); Gallus gallus [Chirala 1997]
- 1.61 µmol/min/mg (for malonyl-CoA, wild-type enzyme); Rattus norvegicus [Rangan 1997]
- 17.8 µmol/min/mg (for acetyl-CoA, R606A mutant); Rattus norvegicus [Rangan 1997]
- 2.049 µmol/min/mg (wild-type enzyme, activity in mutants is less than 0.5%); Rattus norvegicus [Witkowski 1996]
- 2.6 µmol/min/mg (NADPH); Gallus gallus [Wong 1983]
- 2.68 µmol/min/mg (for acetyl-CoA, wild-type enzyme); Rattus norvegicus [Rangan 1997]
- 4.53 µmol/min/mg (for acetyl-CoA, R606K mutant); Rattus norvegicus [Rangan 1997]

Function:
- malfunction (Fas2 KO strains are unable to form normal biofilms and are more efficiently killed by murine-like macrophages, J774.16, than the wild type, heterozygous and reconstituted strains, Fas2 KO strains are hypersensitive to human serum, and inhibition of Fas2 in wild type Candida parapsilosis by cerulenin significantly decreases fungal growth in human serum); Candida parapsilosis [Nguyen 2009]
- metabolism (FASII supplies the C8 substrate for lipoic acid synthesis); Caenorhabditis elegans [Gurvitz 2009d]
- physiological function (FASN produces phospholipids for membrane microdomains that accommodate receptor tyrosine kinases including epidermal growth factor-receptor ErbB1 and ErbB2); Homo sapiens [Grunt 2009]
- physiological function (fatty acid synthase is a key enzyme regulating de novo fatty acid synthesis); Bos taurus [Duckett 2009]
- physiological function (mice with fatty acid synthase knockout in the myocardium, FASKard, develop normally, manifest normal resting heart function, and have normal cardiac PPARalpha signaling as well as fatty acid oxidation. Mutant mice decompensate with stress. Most die within 1 h of transverse aortic constriction, probably due to arrhythmia. Voltage clamp measurements of FASKard cardiomyocytes show hyperactivation of L-type calcium channel current that can not be reversed with palmitate supplementation.Ca2+/calmodulin-dependent protein kinase II but not protein kinase A signaling is activated in FASKard hearts, and knockdown of fatty acid synthase in cultured cells activates Ca2+/calmodulin-dependent protein kinase II. In addition to being intolerant of the stress of acute pressure, FASKard hearts are also intolerant of the stress of aging, reflected as persistent CaMKII hyperactivation, progression to dilatation, and premature death by 1 year of age. Ca2+/calmodulin-dependent protein kinase II signaling appears to be pathogenic in FASKard hearts); Mus musculus [Razani 2011]
- physiological function (the Fas2 gene is essential for fungal growth in fatty acid-free medium, but dispensable in medium with fatty acids); Candida parapsilosis [Nguyen 2009]

Expression:
- 17beta-estradiol increases FAS expression, estrogen induces FAS expression (up-regulated); Homo sapiens [Lu 2010]
- down-regulated ((10E,12Z)-octadec-10,12-dienoic acid downregulates FAS expression in a concnetration-dependent manner, while (9Z,11E)-octadec-9,11-dienoic acid has no effect. (10E,12Z)-octadec-10,12-dienoic acid at 0.05 mM decreases FAS expression in MCF-7 cells by 52%, at 0.1 mM (10E,12Z)-octadec-10,12-dienoic acid, FAS protein is downregulated in MCF-7 (80%), LnCaP (27%), and HT-29 (61%) cells); Homo sapiens [Lau 2010]
- down-regulated (C75 downregulates FASN mRNA in A2780 with an IC50 after 3d of 0.00525 mg/ml and an IT50 (time required for 50% inhibition) at 0.007 mg/ml of 21.5 h. This corresponds with FASN protein downregulation (IC50 = 0.00415 mg/ml), although the dynamics are slower (IT50 = 40 h). Pelitinib, given for 3d, abrogates FASN mRNA and protein in A-2780 cellsat doses as low as 0.003 mM); Homo sapiens [Grunt 2009]
- down-regulated (FAS expression is reduced by 25% in Ki-ras-induced actin-interacting protein-deficient liver); Mus musculus [Fujimoto 2009]
- down-regulated (isoleucine, whey, leucine, valine, skim milk, and casein downregulate the expression of fatty acid synthase in a concentration-dependent manner, a plateau is reached at 1.0% (w/v) skim milk and casein corresponding to about 40% inhibition of FAS expression, whey leads to 54% inhibition of FAS expression at 2.0%(w/v)); Homo sapiens [Chen 2009]
- down-regulated (oleic acid and Tween 80 downregulate the expression of the fatty acid synthase while myristic acid, stearic acid, and Tween 40 do not); Candida parapsilosis [Nguyen 2009]
- mithramycin inhibits FAS expression, transfection of transcription factor Sp1 siRNA suppresses FAS expression (down-regulated); Homo sapiens [Lu 2010]
- transcription factor Sp3 and Sp4 siRNAs do not affect FAS expression additional information; Homo sapiens [Lu 2010]
- up-regulated (expression of Fas1 and Fas2 is significantly elevated by the presence of glucose); Candida parapsilosis [Nguyen 2009]
- up-regulated (fatty acid synthase is overexpressed in ovarian cancer); Homo sapiens [Grunt 2009]
- up-regulated (hepatic fatty acid synthase activity is significantly higher after week 1 of refeeding); Rattus norvegicus [Crescenzo 2010]
- up-regulated (relative FASN mRNA expression is upregulated by 9 and 5fold, respectively, for high-concentrate diet (85% concentrate: 15% roughage) and diet on endophyte-free tall fescue pastures with corn grain supplement compared with pasture diet, grain feeding upregulates FASN mRNA expression); Bos taurus [Duckett 2009]
- up-regulated (the stromal cell-derived factor-1 alpha/CXCR4 axis induces the expression of fatty acid synthase via sterol regulatory element binding protein-1 activation in cancer cells. Sterol regulatory element-binding protein-1 is a major modulator of fatty acid synthase transcription. Also recombinant stromal cell-derived factor-1 alpha-induced phosphatidylinositol-3'-kinase/protein kinase B (Akt) phosphorylation is involved in the expression or activities of fatty acid synthase); Homo sapiens [Kim 2010]

Localisation:
- cytosol; Rattus norvegicus [Simpson 1994]
- microsome; Rattus norvegicus [Podack 1974, Ide 2001]
- mitochondrion; Saccharomyces cerevisiae, Caenorhabditis elegans, Mycobacterium tuberculosis [Gurvitz 2009a, Gurvitz 2009b, Gurvitz 2009c, Gurvitz 2009d]
- soluble; Gallus gallus, Rattus norvegicus, Columba sp. [Muesing 1975]

Source tissue:
- 3T3-L1 cell; Mus musculus [Schmid 2005]
- A-2780 cell; Homo sapiens [Grunt 2009]
- A-549 cell; Homo sapiens [Oh 2013, Hopcroft 2016, Bollu 2015]
- adipose tissue; Mus musculus, Rattus norvegicus [Wakil 1983]
- adipose tissue (brown adipose tissue); Mus musculus [Yu 2002]
- adipose tissue (epididymal fat pads); Rattus norvegicus [Stoops 1979]
- brain; Homo sapiens [Jayakumar 1996, Jayakumar 1995]
- breast cancer cell; Homo sapiens [Lu 2010, Lau 2010]
- carcinoma cell (mammary adenocarcinoma cell, expression of high levels of enzyme); Rattus norvegicus [Lu 2005]
- colonic cancer cell; Homo sapiens [Lu 2010, Lau 2010]
- erythrocyte; Rattus norvegicus [Jenik 1979]
- HCT-116 cell; Homo sapiens [Lu 2010]
- Hep-G2 cell; Homo sapiens [Kim 2010]
- HL-60 cell; Homo sapiens [Oh 2013]
- HT-29 cell; Homo sapiens [Lau 2010]
- Huh-7 cell; Homo sapiens [Kim 2010]
- hypothalamus; Rattus norvegicus [Rohrbach 2005]
- intestinal mucosa (FAS is overexpressed significantly in pathologic and normal mucosa of patients with ulcerative colitis, mainly in the acute phase); Homo sapiens [Consolazio 2006]
- liver; Columba sp., Rattus norvegicus, Gallus gallus, Mus musculus, Homo sapiens, Bos taurus, Oryctolagus cuniculus, Canis lupus familiaris, Anser sp., Anas platyrhynchos [Vagelos 1973, Puri 1982, Stoops 1979, Katiyar 1982, Katiyar 1983, Wakil 1983, Muesing 1975, Podack 1974, Stoops 1981, Wong 1983, Tsukamoto 1983, Jayakumar 1996, Simpson 1994, Wang 2003a, Wu 2001, Ide 2001, Rendina 2005, Wang 2003b, Zhang 2005, Li 2003, Na 2006, Wang 2006, Kim 2010, Crescenzo 2010, Fujimoto 2009]
- liver; further papers [Oh 2013, Liang 2013]
- liver (hepatoma cell line HepG2); Homo sapiens [Jayakumar 1995]
- liver cultured hepatocytes; Rattus norvegicus [Foretz 1999]
- liver feeding wild-type mice a chow diet supplemented with the natural FXR agonist chenodeoxycholic acid results in a significant induction of FAS mRNA expression; Mus musculus [Matsukuma 2006]
- liver insulin acutely decreases hepatic fatty acid synthase activity; Mus musculus [Najjar 2005]
- LNCaP cell; Homo sapiens [Lu 2010, Lau 2010]
- LNCaP cell (at clinically relevant levels, inhibits FASN mRNA, protein expression and enzymatic activity in prostate cancer cells); Homo sapiens [Schmidt 2007]
- lung; Homo sapiens [Jayakumar 1995]
- lung (fetal epithelial cells); Homo sapiens [Wagle 1999]
- mammary gland; Rattus norvegicus, Capra hircus, Sus scrofa [Wakil 1983, Muesing 1975, Mikkelsen 1985, Maier 2006]
- mammary gland (lactating); Oryctolagus cuniculus [McCarthy 1983, Wakil 1983]
- MCF-10A cell; Homo sapiens [Hopperton 2014]
- MCF-7 cell; Homo sapiens [Lu 2010, Lau 2010, Oh 2013, Hopperton 2014, Liu 2013]
- MDA-MB-231 cell; Homo sapiens [Zhao 2014, Hopperton 2014, Wang 2014, Crous-Maso 2018]
- NCI-H716 cell; Homo sapiens [Chen 2009]
- ovarian cancer cell; Homo sapiens [Grunt 2009]
- ovary cancer cell; Homo sapiens [Lupu 2006]
- ovary cancer cell (positive feedback regulation between AKT activation and fatty acid synthase expression in ovarian carcinoma cells); Homo sapiens [Wang 2005]
- PC-3 cell; Homo sapiens [Bollu 2015]
- PC-3 cell (at clinically relevant levels, inhibits FASN mRNA, protein expression and enzymatic activity in prostate cancer cells); Homo sapiens [Schmidt 2007]
- prostate (LNCaP prostate cancer cell); Homo sapiens [Swinnen 2003]
- prostate (transgenic adenocarcinoma of mouse prostate model, TRAMP); Mus musculus [Pflug 2003]
- prostate cancer cell; Homo sapiens [Lu 2010, Lau 2010]
- prostate cancer cell high-level expression of fatty acid synthase in human prostate cancer tissues is linked to activation and nuclear localization of Akt/PKB; Homo sapiens [van de Sande 2005]
- SK-BR-3 cell; Homo sapiens [Kim 2010, Lau 2010]
- SKOV-3 cell; Homo sapiens [Grunt 2009]
- squamous cell carcinoma cell (oral squamous carcinoma cell lines SCC-4, SCC-9, SCC-15, SCC-25, differential expression of enzyme being highest in SCC-9 followed by SCC-25); Homo sapiens [Agostini 2004]
- subcutaneous adipose tissue; Bos taurus [Duckett 2009]
- U-251 cell; Homo sapiens [Zhao 2014]
- uropygial gland; Anser sp. [Wakil 1983]
- VCaP cell (at clinically relevant levels, inhibits FASN mRNA, protein expression and enzymatic activity in prostate cancer cells); Homo sapiens [Schmidt 2007]

References:
[Vagelos 1973] Vagelos, R.P. Acyl group transfer (acyl carrier protein) (1973), The Enzymes, 3rd Ed. (Boyer, P. D. , ed. ), 8, 155-199.
[Rangan 1997] Rangan, V.S.; Smith, S. Alteration of the substrate specificity of the malonyl-CoA/acetyl-CoA:acyl carrier protein S-acyltransferase domain of the multifunctional fatty acid synthase by mutation of a single arginine residue (1997), J. Biol. Chem., 272, 11975-11978.
[Rangan 1998] Rangan, V.S.; Joshi, A.K.; Smith, S. Fatty acid synthase dimers containing catalytically active beta-ketoacyl synthase or malonyl/acetyltransferase domains in only one subunit can support fatty acid synthesis at the acyl carrier protein domains of both subunits (1998), J. Biol. Chem., 273, 34949-34953.
[Puri 1982] Puri, R.N.; Porter, J.W. Isolation and partial purification of elastase-released peptide domains that contain the partial activities of pigeon liver fatty acid synthetase (1982), Biochem. Biophys. Res. Commun., 107, 1212-1218.
[Jenik 1979] Jenik, R.A.; Porter, J.W. Red blood cell fatty acid synthetase. Nonidentity with the enzyme from liver (1979), Int. J. Biochem., 10, 609-617.
[Stoops 1979] Stoops, J.K.; Ross, P.; Arslanian, M.J.; Aune, K.C.; Wakil, S.J. Physicochemical studies of the rat liver and adipose fatty acid synthetases (1979), J. Biol. Chem., 254, 7418-7426.
[McCarthy 1983] McCarthy, A.D.; Hardie, D.G. The multifunctional polypeptide chains of rabbit-mammary fatty-acid synthase. Stoichiometry of active sites and active-site mapping using limited proteolysis (1983), Eur. J. Biochem., 130, 185-193.
[Katiyar 1982] Katiyar, S.S.; Pan, D.; Porter, J.W. Role of cysteine and 4-phosphopantetheine in the inactivation of pigeon liver fatty acid synthetase by S-(4-bromo-2,3-dioxobutyl)-coenzyme A (1982), Biochem. Biophys. Res. Commun., 104, 517-522.
[Katiyar 1983] Katiyar, S.S.; Pan, D.; Porter, J.W. Inactivation of 3-oxoacyl synthetase activity of pigeon liver fatty acid synthetase by S-(4-bromo-2,3-dioxobutyl)-coenzyme A (1983), Eur. J. Biochem., 130, 177-184.
[Wakil 1983] Wakil, S.J.; Stoops, J.K.; Joshi, V.C. Fatty acid synthesis and its regulation (1983), Annu. Rev. Biochem., 52, 537-579.
[Muesing 1975] Muesing, R.A.; Porter, J.W. Fatty acid synthase from pigeon liver (1975), Methods Enzymol., 35, 45-49.
[Podack 1974] Podack, E.R.; Saathoff, G.; Seubert, W. On the mechanism and control of the malonyl-CoA-dependent chain elongation of fatty acids. The malonyl-transfer reaction (1974), Eur. J. Biochem., 50, 237-243.
[Stoops 1981] Stoops, J.K.; Wakil, S.J. Animal fatty acid synthetase. A novel arrangement of the beta-ketoacyl synthetase sites comprising domains of the two subunits (1981), J. Biol. Chem., 256, 5128-5133.
[Mikkelsen 1985] Mikkelsen, J.; Hoejrup, P.; Hansen, H.F.; Hansen, J.K.; Knudsen, J. Evidence that the medium-chain acyltransferase of lactating-goat mammary-gland fatty acid synthetase is identical with the acetyl/malonyltransferase (1985), Biochem. J., 227, 981-985.
[Wong 1983] Wong, H.; Mattick, J.S.; Wakil, S.J. The architecture of the animal fatty acid synthetase. III. Isolation and characterization of beta-ketoacyl reductase (1983), J. Biol. Chem., 258, 15305-15311.
[Tsukamoto 1983] Tsukamoto, Y.; Wong, H.; Mattick, J.S.; Wakil, S.J. The architecture of the animal fatty acid synthetase complex. IV. Mapping of active centers and model for the mechanism of action (1983), J. Biol. Chem., 258, 15312-15322.
[Chirala 1997] Chirala, S.S.; Huang, W.Y.; Jayakumar, A.; Sakai, K.; Wakil, S.J. Animal fatty acid synthase: Functional mapping and cloning and expression of the domain I constituent activities (1997), Proc. Natl. Acad. Sci. USA, 94, 5588-5593.
[Foretz 1999] Foretz, M.; Foufelle, F.; Ferre, P. Polyunsaturated fatty acids inhibit fatty acid synthase and spot-14-protein gene expression in cultured rat hepatocytes by a peroxidative mechanism (1999), Biochem. J., 341, 371-376.
[Jayakumar 1996] Jayakumar, A.; Huang, W.Y.; Raetz, B.; Chirala, S.S.; Wakil, S.J. Cloning and expression of the multifunctional human fatty acid synthase and its subdomains in Escherichia coli (1996), Proc. Natl. Acad. Sci. USA, 93, 14509-14514.
[Jayakumar 1995] Jayakumar, A.; Tai, M.H.; Huang, W.Y.; Al-Feel, W.; Hsu, M.; Abu-Elheiga, L.; Chirala, S.S.; Wakil, S.J. Human fatty acid synthase: properties and molecular cloning (1995), Proc. Natl. Acad. Sci. USA, 92, 8695-8699.
[Joshi 1998] Joshi, A.K.; Rangan, V.S.; Smith, S. Differential affinity labelling of the two subunits of the homodimeric animal fatty acid synthase allows isolation of heterodimers consisting of subunits that have been independently modified (1998), J. Biol. Chem., 273, 4937-4943.
[Simpson 1994] Simpson, K.J.; Venkatesan, S.; Peters, T.J. Fatty acid synthesis by rat liver after chronic ethanol feeding with a low-fat diet (1994), Clin. Sci., 87, 441-446.
[Shi 1998] Shi, Y.; Luo, W.; Tian, W.X.; Zhang, T.; Zhou, H.M. Inactivation and conformational changes of fatty acid synthase from chicken liver during unfolding by sodium dodecyl sulfate (1998), Int. J. Biochem. Cell Biol., 30, 1319-1330.
[Stuible 1997] Stuible, H.P.; Meurer, G.; Schweizer, E. Heterologous expression and biochemical characterization of two functionally different type I fatty acid synthases from Brevibacterium ammoniagenes (1997), Eur. J. Biochem., 247, 268-273.
[Wagle 1999] Wagle, S.; Bui, A.; Ballard, P.L.; Shuman, H.; Gonzales, J.; Gonzales, L.W. Hormonal regulation and cellular localization of fatty acid synthase in human fetal lung (1999), Am. J. Physiol., 277, L381-L390.
[Wang 2003a] Wang, F.; Wang, X.; Liu, Y.; Tian, W.X.; Zhou, H.M. Inhibitive effect of zinc ion on fatty acid synthase from chicken liver (2003), Int. J. Biochem. Cell Biol., 35, 391-400.
[Witkowski 1996] Witkowski, A.; Joshi, S.; Smith, S. Fatty acid synthase: in vitro complementation of inactive mutants (1996), Biochemistry, 35, 10569-10575.
[Wu 2001] Wu, B.N.; Park, Y.D.; Tian, W.X.; Zhou, H.M. Unfolding and inactivation of fatty acid synthase from chicken liver during urea denaturation (2001), Biochim. Biophys. Acta, 1549, 112-121.
[Ide 2001] Ide, T.; Ashakumary, L.; Takahashi, Y.; Kushiro, M.; Fukuda, N.; Sugano, M. Sesamin, a sesame lignan, decreases fatty acid synthesis in rat liver accompanying the down-regulation of sterol regulatory element binding protein-1 (2001), Biochim. Biophys. Acta, 1534, 1-13.
[Yu 2002] Yu, X.X.; Lewin, D.A.; Forrest, W.; Adams, S.H. Cold elicits the simultaneous induction of fatty acid synthesis and beta-oxidation in murine brown adipose tissue: prediction from differential gene expression and confirmation in vivo (2002), FASEB J., 16, 155-168.
[Swinnen 2003] Swinnen, J.V.; Van Veldhoven, P.P.; Timmermans, L.; De Schrijver, E.; Brusselmans, K.; Vanderhoydonc, F.; Van de Sande, T.; Heemers, H.; Heyns, W.; Verhoeven, G. Fatty acid synthase drives the synthesis of phospholipids partitioning into detergent-resistant membrane microdomains (2003), Biochem. Biophys. Res. Commun., 302, 898-903.
[Schmid 2005] Schmid, B.; Rippmann, J.F.; Tadayyon, M.; Hamilton, B.S. Inhibition of fatty acid synthase prevents preadipocyte differentiation (2005), Biochem. Biophys. Res. Commun., 328, 1073-1082.
[Rendina 2005] Rendina, A.R.; Cheng, D. Characterization of the inactivation of rat fatty acid synthase by C75: inhibition of partial reactions and protection by substrates (2005), Biochem. J., 388, 895-903.
[Wang 2003b] Wang, X.; Song, K.S.; Guo, Q.X.; Tian, W.X. The galloyl moiety of green tea catechins is the critical structural feature to inhibit fatty-acid synthase (2003), Biochem. Pharmacol., 66, 2039-2047.
[Witkowski 2004] Witkowski, A.; Joshi, A.K.; Smith, S. Characterization of the beta-carbon processing reactions of the mammalian cytosolic fatty acid synthase: role of the central core (2004), Biochemistry, 43, 10458-10466.
[Zhang 2005] Zhang, R.; Xiao, W.; Wang, X.; Wu, X.; Tian, W. Novel inhibitors of fatty acid synthase from green tea with high activity and new reacting site (2005), Biotechnol. Appl. Biochem., 43, 1-7.
[Lu 2005] Lu, S.; Archer, M.C. Fatty acid synthase is a potential molecular target for the chemoprevention of breast cancer (2005), Carcinogenesis, 26, 153-157.
[Rohrbach 2005] Rohrbach, K.W.; Han, S.; Gan, J.; O'Tanyi, E.J.; Zhang, H.; Chi, C.L.; Taub, R.; Largent, B.L.; Cheng, D. Disconnection between the early onset anorectic effects by C75 and hypothalamic fatty acid synthase inhibition in rodents (2005), Eur. J. Pharmacol., 511, 31-41.
[Li 2003] Li, B.H.; Tian, W.X. Presence of fatty acid synthase inhibitors in the rhizome of Alpinia officinarum hance (2003), J. Enzyme Inhib. Med. Chem., 18, 349-356.
[Agostini 2004] Agostini, M.; Silva, S.D.; Zecchin, K.G.; Coletta, R.D.; Jorge, J.; Loda, M.; Graner, E. Fatty acid synthase is required for the proliferation of human oral squamous carcinoma cells (2004), Oral Oncol., 40, 728-735.
[Pflug 2003] Pflug, B.R.; Pecher, S.M.; Brink, A.W.; Nelson, J.B.; Foster, B.A. Increased fatty acid synthase expression and activity during progression of prostate cancer in the TRAMP model (2003), Prostate, 57, 245-254.
[Consolazio 2006] Consolazio, A.; Alo, P.L.; Rivera, M.; Iacopini, F.; Paoluzi, O.A.; Crispino, P.; Pica, R.; Paoluzi, P. Overexpression of fatty acid synthase in ulcerative colitis (2006), Am. J. Clin. Pathol., 126, 113-118.
[Na 2006] Na, M.; Jang, J.; Min, B.S.; Lee, S.J.; Lee, M.S.; Kim, B.Y.; Oh, W.K.; Ahn, J.S. Fatty acid synthase inhibitory activity of acylphloroglucinols isolated from Dryopteris crassirhizoma (2006), Bioorg. Med. Chem. Lett., 16, 4738-4742.
[Najjar 2005] Najjar, S.M.; Yang, Y.; Fernstroem, M.A.; Lee, S.J.; Deangelis, A.M.; Rjaily, G.A.; Al-Share, Q.Y.; Dai, T.; Miller, T.A.; Ratnam, S.; Ruch, R.J.; Smith, S.; Lin, S.H.; Beauchemin, N.; Oyarce, A.M. Insulin acutely decreases hepatic fatty acid synthase activity (2005), Cell Metab., 2, 43-53.
[Lupu 2006] Lupu, R.; Menendez, J.A. Pharmacological inhibitors of fatty acid synthase (FASN)-catalyzed endogenous fatty acid biogenesis: a new family of anti-cancer agents? (2006), Curr. Pharm. Biotechnol., 7, 483-494.
[Wang 2006] Wang, Y.; Zhang, S.Y.; Ma, X.F.; Tian, W.X. Potent inhibition of fatty acid synthase by parasitic loranthus [Taxillus chinensis (dc.) danser] and its constituent avicularin (2006), J. Enzyme Inhib. Med. Chem., 21, 87-93.
[Matsukuma 2006] Matsukuma, K.E.; Bennett, M.K.; Huang, J.; Wang, L.; Gil, G.; Osborne, T.F. Coordinated control of bile acids and lipogenesis through FXR-dependent regulation of fatty acid synthase (2006), J. Lipid Res., 47, 2754-2761.
[van de Sande 2005] van de Sande, T.; Roskams, T.; Lerut, E.; Joniau, S.; Van Poppel, H.; Verhoeven, G.; Swinnen, J.V. High-level expression of fatty acid synthase in human prostate cancer tissues is linked to activation and nuclear localization of Akt/PKB (2005), J. Pathol., 206, 214-219.
[Wang 2005] Wang, H.Q.; Altomare, D.A.; Skele, K.L.; Poulikakos, P.I.; Kuhajda, F.P.; Di Cristofano, A.; Testa, J.R. Positive feedback regulation between AKT activation and fatty acid synthase expression in ovarian carcinoma cells (2005), Oncogene, 24, 3574-3582.
[Schmidt 2007] Schmidt, L.J.; Ballman, K.V.; Tindall, D.J. Inhibition of fatty acid synthase activity in prostate cancer cells by dutasteride (2007), Prostate, 67, 1111-1120.
[Maier 2006] Maier, T.; Jenni, S.; Ban, N. Architecture of mammalian fatty acid synthase at 4.5 A resolution (2006), Science, 311, 1258-1262.
[Grunt 2009] Grunt, T.W.; Wagner, R.; Grusch, M.; Berger, W.; Singer, C.F.; Marian, B.; Zielinski, C.C.; Lupu, R. Interaction between fatty acid synthase- and ErbB-systems in ovarian cancer cells (2009), Biochem. Biophys. Res. Commun., 385, 454-459.
[Kim 2010] Kim, K.J.; Kim, H.Y.; Cho, H.K.; Kim, K.H.; Cheong, J. The SDF-1alpha/CXCR4 axis induces the expression of fatty acid synthase via sterol regulatory element binding protein-1 activation in cancer cells (2010), Carcinogenesis, 31, 679-686.
[Gurvitz 2009a] Gurvitz, A. A novel circuit overrides Adr1p control during expression of Saccharomyces cerevisiae 2-trans-enoyl-ACP reductase Etr1p of mitochondrial type 2 fatty acid synthase (2009), FEMS Microbiol. Lett., 297, 255-260.
[Lu 2010] Lu, S.; Archer, M.C. Sp1 coordinately regulates de novo lipogenesis and proliferation in cancer cells (2010), Int. J. Cancer, 126, 416-425.
[Duckett 2009] Duckett, S.K.; Pratt, S.L.; Pavan, E. Corn oil or corn grain supplementation to steers grazing endophyte-free tall fescue. II. Effects on subcutaneous fatty acid content and lipogenic gene expression (2009), J. Anim. Sci., 87, 1120-1128.
[Gurvitz 2009b] Gurvitz, A. Caenorhabditis elegans F09E10.3 encodes a putative 3-oxoacyl-thioester reductase of mitochondrial type 2 fatty acid synthase FASII that is functional in yeast (2009), J. Biomed. Biotechnol., 2009, 235868.
[Crescenzo 2010] Crescenzo, R.; Bianco, F.; Falcone, I.; Prisco, M.; Dulloo, A.G.; Liverini, G.; Iossa, S. Hepatic mitochondrial energetics during catch-up fat after caloric restriction (2010), Metabolism, 59, 1221-1230.
[Gurvitz 2009c] Gurvitz, A. The essential mycobacterial genes, fabG1 and fabG4, encode 3-oxoacyl-thioester reductases that are functional in yeast mitochondrial fatty acid synthase type 2 (2009), Mol. Genet. Genomics, 282, 407-416.
[Lau 2010] Lau, D.S.; Archer, M.C. The 10t,12c isomer of conjugated linoleic acid inhibits fatty acid synthase expression and enzyme activity in human breast, colon, and prostate cancer cells (2010), Nutr. Cancer, 62, 116-121.
[Chen 2009] Chen, Q.; Reimer, R.A. Dairy protein and leucine alter GLP-1 release and mRNA of genes involved in intestinal lipid metabolism in vitro (2009), Nutrition, 25, 340-349.
[Fujimoto 2009] Fujimoto, T.; Miyasaka, K.; Koyanagi, M.; Tsunoda, T.; Baba, I.; Doi, K.; Ohta, M.; Kato, N.; Sasazuki, T.; Shirasawa, S. Altered energy homeostasis and resistance to diet-induced obesity in KRAP-deficient mice (2009), PLoS One, 4, e4240.
[Gurvitz 2009d] Gurvitz, A. A C. elegans model for mitochondrial fatty acid synthase II: the longevity-associated gene W09H1.5/mecr-1 encodes a 2-trans-enoyl-thioester reductase (2009), PLoS ONE, 4, e7791.
[Nguyen 2009] Nguyen, L.N.; Trofa, D.; Nosanchuk, J.D. Fatty acid synthase impacts the pathobiology of Candida parapsilosis in vitro and during mammalian infection (2009), PLoS ONE, 4, e8421.
[Razani 2011] Razani, B.; Zhang, H.; Schulze, P.C.; Schilling, J.D.; Verbsky, J.; Lodhi, I.J.; Topkara, V.K.; Feng, C.; Coleman, T.; Kovacs, A.; Kelly, D.P.; Saffitz, J.E.; Dorn, G.W.; Nichols, C.G.; Semenkovich, C.F. Fatty acid synthase modulates homeostatic responses to myocardial stress (2011), J. Biol. Chem., 286, 30949-30961.
[Oh 2013] Oh, J.; Hwang, I.H.; Hong, C.E.; Lyu, S.Y.; Na, M. Inhibition of fatty acid synthase by ginkgolic acids from the leaves of Ginkgo biloba and their cytotoxic activity (2013), J. Enzyme Inhib. Med. Chem., 28, 565-568.
[Zhao 2014] Zhao, W.; Wang, Y.; Hao, W.; Zhao, M.; Peng, S. In vitro inhibition of fatty acid synthase by 1,2,3,4,6-penta-O-galloyl-beta-D-glucose plays a vital role in anti-tumour activity (2014), Biochem. Biophys. Res. Commun., 445, 346-351.
[Liang 2013] Liang, Y.; Tian, W.; Ma, X. Inhibitory effects of grape skin extract and resveratrol on fatty acid synthase (2013), BMC Complement. Altern. Med., 13, 361.
[Hopperton 2014] Hopperton, K.E.; Duncan, R.E.; Bazinet, R.P.; Archer, M.C. Fatty acid synthase plays a role in cancer metabolism beyond providing fatty acids for phospholipid synthesis or sustaining elevations in glycolytic activity (2014), Exp. Cell Res., 320, 302-310.
[Hopcroft 2016] Hopcroft, P.; Fisher, D. Development of a medium-throughput targeted LCMS assay to detect endogenous cellular levels of malonyl-CoA to screen fatty acid synthase inhibitors (2016), J. Biomol. Screen., 21, 111-116.
[Liu 2013] Liu, H.; Wu, X.; Dong, Z.; Luo, Z.; Zhao, Z.; Xu, Y.; Zhang, J.T. Fatty acid synthase causes drug resistance by inhibiting TNF-alpha and ceramide production (2013), J. Lipid Res., 54, 776-785.
[Bollu 2015] Bollu, L.R.; Katreddy, R.R.; Blessing, A.M.; Pham, N.; Zheng, B.; Wu, X.; Weihua, Z. Intracellular activation of EGFR by fatty acid synthase dependent palmitoylation (2015), Oncotarget, 6, 34992-35003.
[Wang 2014] Wang, Y.; Nie, F.; Ouyang, J.; Wang, X.; Ma, X. Inhibitory effects of sea buckthorn procyanidins on fatty acid synthase and MDA-MB-231 cells (2014), Tumour Biol., 35, 9563-9569.
[Rittner 2018] Rittner, A.; Paithankar, K.S.; Huu, K.V.; Grininger, M. Characterization of the polyspecific transferase of murine type I fatty acid synthase (FAS) and implications for polyketide synthase (PKS) engineering (2018), ACS Chem. Biol., 13, 723-732 .
[Crous-Maso 2018] Crous-Maso, J.; Palomeras, S.; Relat, J.; Camo, C.; Martinez-Garza, U.; Planas, M.; Feliu, L.; Puig, T. (-)-Epigallocatechin 3-gallate synthetic analogues inhibit fatty acid synthase and show anticancer activity in triple negative breast cancer (2018), Molecules, 23, 1160 .
[Rittner 2019] Rittner, A.; Paithankar, K.S.; Drexler, D.J.; Himmler, A.; Grininger, M. Probing the modularity of megasynthases by rational engineering of a fatty acid synthase Type I (2019), Protein Sci., 28, 414-428 .